Xenobiotics metabolism in Haemonchus contortus
Subsystem of Haecon_GEMv05, a genome-scale metabolic model of Haemonchus contortus. It holds 106 reactions and 21 genes.

1. Benzpyrene, NADPH:oxygen oxidoreductase (RH-hydroxylating or -epoxidizing) (MAR06992), EC 1.14.14.1
   benzo[a]pyrene + H+ + NADPH + O2 → benzo[a]pyrene-9,10-oxide + H2O + NADP+  (cytosol)
   Genes: V3C99_008127

2. MAR06997
   benzo[a]pyrene-9,10-oxide → 9-hydroxybenzo[a]pyrene  (cytosol)

3. 9-hydroxybenzo[a]pyrene, NADPH:oxygen oxidoreductase (RH-hydroxylating or -epoxidizing) (MAR07000), EC 1.14.14.1
   9-hydroxybenzo[a]pyrene + H+ + NADPH + O2 → 9-hydroxybenzo[a]pyrene-4,5-oxide + H2O + NADP+  (cytosol)
   Genes: V3C99_008127

4. Benzpyrene,NADPH:oxygen oxidoreductase (RH-hydroxylating or -epoxidizing) (MAR06993), EC 1.14.14.1
   benzo[a]pyrene + H+ + NADPH + O2 → benzo[a]pyrene-7,8-oxide + H2O + NADP+  (cytosol)
   Genes: V3C99_008127

5. benzpyrene,NADPH:oxygen oxidoreductase (RH-hydroxylating or -epoxidizing) (MAR06994), EC 1.14.14.1
   benzo[a]pyrene + H+ + NADPH + O2 → benzo[a]pyrene-4,5-oxide + H2O + NADP+  (cytosol)
   Genes: V3C99_008127

6. 4,5-dihydro-4-hydroxy-5-S-glutathionyl-benzo[a]pyrene glutathione-lyase (epoxide-forming) (MAR06995), EC 2.5.1.18
   4,5-dihydro-4-hydroxy-5-S-glutathionyl-benzo[a]pyrene ⇌ benzo[a]pyrene-4,5-oxide + GSH + H+  (cytosol)
   Genes: V3C99_001285 or V3C99_002273

7. 7,8-dihydro-7-hydroxy-8-S-glutathionyl-benzo[a]pyrene hydrolase (MAR06998), EC 2.5.1.18
   benzo[a]pyrene-7,8-diol + GSH + H+ → 7,8-dihydro-7-hydroxy-8-S-glutathionyl-benzo[a]pyrene + H2O  (cytosol)
   Genes: V3C99_001285 or V3C99_002273

8. (1R)-hydroxy-(2R)-glutathionyl-1,2-dihydronaphthalene glutathione-lyase (epoxide-forming) (MAR07003), EC 2.5.1.18
   (1R,2S)-naphthalene 1,2-oxide + GSH → (1R)-hydroxy-(2R)-glutathionyl-1,2-dihydronaphthalene + H+  (cytosol)
   Genes: V3C99_001285 or V3C99_002273

9. (1S)-hydroxy-(2S)-glutathionyl-1,2-dihydronaphthalene glutathione-lyase (epoxide-forming) (MAR07013), EC 2.5.1.18
   (1S,2R)-naphthalene 1,2-oxide + GSH → (1S)-hydroxy-(2S)-glutathionyl-1,2-dihydronaphthalene + H+  (cytosol)
   Genes: V3C99_001285 or V3C99_002273

10. glutathione-S-transferase (MAR07022), EC 2.5.1.18
   aflatoxin B1-exo-8,9-epoxide + GSH + H+ → aflatoxin B1-exo-8,9-epoxide-GSH  (cytosol)
   Genes: V3C99_001285 or V3C99_002273

11. trichloroethene:glutathione S-(1,2-dichlorovinyl)transferase (MAR07029), EC 2.5.1.18
   GSH + trichloroethene → hydrochloride + S-(1,2-dichlorovinyl)glutathione  (cytosol)
   Genes: V3C99_001285 or V3C99_002273

12. 3,4-dihydro-3-hydroxy-4-S-glutathionyl bromobenzene glutathione-lyase (epoxide-forming) (MAR07041), EC 2.5.1.18
   bromobenzene-3,4-oxide + GSH + H+ → 3,4-dihydro-3-hydroxy-4-S-glutathionyl bromobenzene  (cytosol)
   Genes: V3C99_001285 or V3C99_002273

13. 2,3-dihydro-2-S-glutathionyl-3-hydroxy bromobenzene glutathione-lyase (epoxide-forming) (MAR07050), EC 2.5.1.18
   bromobenzene-2,3-oxide + GSH + H+ → 2,3-dihydro-2-S-glutathionyl-3-hydroxy bromobenzene  (cytosol)
   Genes: V3C99_001285 or V3C99_002273

14. 1-nitro-5-hydroxy-6-glutathionyl-5,6-dihydronaphthalene glutathione-lyase (epoxide-forming) (MAR07079), EC 2.5.1.18
   1-nitronaphthalene-5,6-oxide + GSH + H+ → 1-nitro-5-hydroxy-6-glutathionyl-5,6-dihydronaphthalene  (cytosol)
   Genes: V3C99_001285 or V3C99_002273

15. 1-nitro-5-glutathionyl-6-hydroxy-5,6-dihydronaphthalene glutathione-lyase (epoxide-forming) (MAR07080), EC 2.5.1.18
   1-nitronaphthalene-5,6-oxide + GSH + H+ → 1-nitro-5-glutathionyl-6-hydroxy-5,6-dihydronaphthalene  (cytosol)
   Genes: V3C99_001285 or V3C99_002273

16. 1-nitro-7-hydroxy-8-glutathionyl-7,8-dihydronaphthalene glutathione-lyase (epoxide-forming) (MAR07083), EC 2.5.1.18
   1-nitronaphthalene-7,8-oxide + GSH + H+ → 1-nitro-7-hydroxy-8-glutathionyl-7,8-dihydronaphthalene  (cytosol)
   Genes: V3C99_001285 or V3C99_002273

17. 1-nitro-7-glutathionyl-8-hydroxy-7,8-dihydronaphthalene glutathione-lyase (epoxide-forming) (MAR07084), EC 2.5.1.18
   1-nitronaphthalene-7,8-oxide + GSH + H+ → 1-nitro-7-glutathionyl-8-hydroxy-7,8-dihydronaphthalene  (cytosol)
   Genes: V3C99_001285 or V3C99_002273

18. S-(2,2-dichloro-1-hydroxy)ethyl-glutathione 2,2-dichloroacetaldehyde-lyase (glutathione-forming) (MAR07089), EC 2.5.1.18
   2,2-dichloroacetaldehyde + GSH + H+ → S-(2,2-dichloro-1-hydroxy)ethyl glutathione  (cytosol)
   Genes: V3C99_001285 or V3C99_002273

19. 1,1-dichloroethylene-epoxide:glutathione S-(chloroepoxyethyl)transferase [2-(S-glutathionyl)acetyl-chloride-forming] (MAR07092), EC 2.5.1.18
   1,1-dichloroethylene epoxide + GSH → 2-(S-glutathionyl)acetyl chloride + hydrochloride  (cytosol)
   Genes: V3C99_001285 or V3C99_002273

20. 2-(S-glutathionyl)acetyl-chloride:glutathione 2-(S-glutathionyl)acetyltransferase (MAR07093), EC 2.5.1.18
   2-(S-glutathionyl)acetyl chloride + GSH → 2-(S-glutathionyl)acetyl glutathione + hydrochloride  (cytosol)
   Genes: V3C99_001285 or V3C99_002273

21. MAR07095
   2-(S-glutathionyl)acetyl glutathione + H2O → 2-S-glutathionyl acetate + GSH  (cytosol)

22. chloroacetyl-chloride:glutathione S-chloroacetyltransferase (MAR07097), EC 2.5.1.18
   chloroacetyl chloride + GSH → hydrochloride + S-(2-chloroacetyl)glutathione  (cytosol)
   Genes: V3C99_001285 or V3C99_002273

23. 2-bromoacetaldehyde:glutathione S-(formylmethyl)transferase (MAR07100), EC 2.5.1.18
   2-bromoacetaldehyde + GSH → 2 H+ + hydrobromic acid + S-(formylmethyl)glutathione  (cytosol)
   Genes: V3C99_001285 or V3C99_002273

24. MAR07106
   3 H+ + S-(formylmethyl)glutathione → S-(2-hydroxyethyl)glutathione  (cytosol)

25. 1,2-dibromoethane:glutathione ethylenetransferase (episulfonium-forming) (MAR07103)
   1,2-dibromoethane + GSH → glutathione episulfonium ion + 2 H+ + 2 hydrobromic acid  (cytosol)
   Genes: V3C99_001285 or V3C99_002273

26. MAR07104
   glutathione episulfonium ion + H2O → S-(2-hydroxyethyl)glutathione  (cytosol)

27. MAR07094
   2-(S-glutathionyl)acetyl chloride + H2O → 2-S-glutathionyl acetate + chloride + H+  (cytosol)

28. chloride:hydrogen-peroxide oxidoreductase (hypochlorite-forming) (MAR06535), EC 1.11.1.7
   H2O + hypochlorite ⇌ chloride + H+ + H2O2  (cytosol)
   Genes: V3C99_007942 or V3C99_015853
   Evidence: PMID 10753880

29. benzo[a]pyrene-7,8-diol, NADPH:oxygen oxidoreductase (RH-hydroxylating or -epoxidizing) (MAR06999), EC 1.14.14.1
   benzo[a]pyrene-7,8-diol + H+ + NADPH + O2 → benzo[a]pyrene-7,8-dihydrodiol-9,10-oxide + H2O + NADP+  (cytosol)
   Genes: V3C99_008127

30. naphthalene, NADPH:oxygen oxidoreductase (RH-hydroxylating or -epoxidizing) (MAR07001), EC 1.14.14.1
   H+ + NADPH + naphthalene + O2 → (1R,2S)-naphthalene 1,2-oxide + H2O + NADP+  (cytosol)
   Genes: V3C99_008127

31. MAR07008
   (1R,2S)-naphthalene 1,2-oxide → 1-naphthol  (cytosol)

32. MAR07009
   1-naphthol + H+ + NADPH + O2 → 1,4-dihydroxynaphthalene + H2O + NADP+  (cytosol)

33. MAR07010
   1,4-dihydroxynaphthalene → 1,4-naphthoquinone + 2 H+  (cytosol)

34. MAR07011
   (1R,2S)-naphthalene 1,2-oxide → 2-naphthol  (cytosol)

35. beta-Naphthol, NADPH:oxygen oxidoreductase (RH-hydroxylating or -epoxidizing) (MAR07012)
   2-naphthol + H+ + NADPH + O2 → H2O + NADP+ + naphthalene-1,2-diol  (cytosol)

36. MAR07006
   naphthalene-1,2-diol → 1,2-naphthoquinone + 2 H+  (cytosol)

37. Naphthalene, NADPH:oxygen oxidoreductase (RH-hydroxylating or -epoxidizing) (MAR07002), EC 1.14.14.1
   H+ + NADPH + naphthalene + O2 → (1S,2R)-naphthalene 1,2-oxide + H2O + NADP+  (cytosol)
   Genes: V3C99_008127

38. MAR07015
   (1S,2R)-naphthalene 1,2-oxide → 1-naphthol  (cytosol)

39. MAR07016
   (1S,2R)-naphthalene 1,2-oxide → 2-naphthol  (cytosol)

40. 1,2-Dihydronaphthalene-1,2-diol, NADPH:oxygen oxidoreductase (RH-hydroxylating or -epoxidizing) (MAR07007)
   1,2-dihydronaphthalene-1,2-diol + H+ + NADPH + O2 → 1,2-dihydroxy-3,4-epoxy-1,2,3,4-tetrahydronaphthalene + H2O + NADP+  (cytosol)

41. MAR07017, EC 1.14.14.1
   aflatoxin B1 + H+ + NADPH + O2 → aflatoxin Q1 + H2O + NADP+  (cytosol)
   Genes: V3C99_008127

42. MAR07018, EC 1.14.14.1
   aflatoxin B1 + H+ + NADPH + O2 → aflatoxin M1 + H2O + NADP+  (cytosol)
   Genes: V3C99_012815 or V3C99_013232 or V3C99_013894 or V3C99_015041

43. MAR07019, EC 1.14.14.1
   aflatoxin M1 + H+ + NADPH + O2 ⇌ aflatoxin M1-8,9-epoxide + H2O + NADP+  (cytosol)
   Genes: V3C99_008127

44. MAR07020, EC 1.14.14.1
   aflatoxin B1 + H+ + NADPH + O2 → aflatoxin B1-endo-8,9-epoxide + H2O + NADP+  (cytosol)
   Genes: V3C99_012815 or V3C99_013232 or V3C99_013894 or V3C99_015041

45. MAR07021, EC 1.14.14.1
   aflatoxin B1 + H+ + NADPH + O2 → aflatoxin B1-exo-8,9-epoxide + H2O + NADP+  (cytosol)
   Genes: V3C99_008127

46. MAR07024
   aflatoxin B1 diol → aflatoxin B1 dialdehyde + H+  (cytosol)

47. trichloroethene, NADPH:oxygen oxidoreductase (RH-hydroxylating or -epoxidizing) (MAR07030), EC 1.14.14.1
   H+ + NADPH + O2 + trichloroethene → H2O + NADP+ + TAG epoxide  (cytosol)
   Genes: V3C99_008127

48. MAR07031
   TAG epoxide → dichloroacetyl chloride  (cytosol)

49. MAR07032
   dichloroacetyl chloride + 2 NADPH + O2 → chloride + dichloroacetate + H2O + 2 NADP+  (cytosol)

50. trichloroethene, NADPH:oxygen oxidoreductase (RH-hydroxylating or -epoxidizing) (MAR07033), EC 1.14.14.1
   H+ + NADPH + O2 + trichloroethene → chloral + H2O + NADP+  (cytosol)
   Genes: V3C99_008127

51. MAR07034
   chloral + H2O → chloral hydrate  (cytosol)

52. trichloroethanol:NAD+ oxidoreductase (MAR07038), EC 1.1.1.1
   chloral hydrate + H+ + NADH → H2O + NAD+ + trichloroethanol  (cytosol)
   Genes: V3C99_015227 or V3C99_016776

53. trichloroethanol, NADPH:oxygen oxidoreductase (RH-hydroxylating or -epoxidizing) (MAR07036), EC 1.14.14.1
   H+ + 2 NADPH + 2 O2 + trichloroethanol → 3 H2O + 2 NADP+ + trichloroacetate  (cytosol)
   Genes: V3C99_008127

54. MAR07037
   NADPH + trichloroacetate → chloride + dichloroacetate + NADP+  (cytosol)

55. UDP-glucuronate beta-D-glucuronosyltransferase (MAR07039), EC 2.4.1.17
   trichloroethanol + UDP-glucuronate → H+ + trichloroethanol glucuronide + UDP  (cytosol)
   Genes: V3C99_007068 or V3C99_007069 or V3C99_007540 or V3C99_012650 or V3C99_012940 or V3C99_012941

56. bromobenzene, NADPH:oxygen oxidoreductase (RH-hydroxylating or -epoxidizing) (MAR07040), EC 1.14.14.1
   bromobenzene + H+ + NADPH + O2 → bromobenzene-3,4-oxide + H2O + NADP+  (cytosol)
   Genes: V3C99_008127

57. MAR07043
   bromobenzene-3,4-oxide → 4-bromophenol  (cytosol)

58. MAR07045
   4-bromophenol-2,3-epoxide → 4-bromocatechol  (cytosol)

59. MAR07046
   4-bromocatechol → 4-bromo-3,5-cyclohexadiene-1,2-dione + 2 H+  (cytosol)

60. MAR07047
   bromobenzene-3,4-dihydrodiol → 4-bromocatechol + 2 H+  (cytosol)

61. bromobenzene, NADPH:oxygen oxidoreductase (RH-hydroxylating or -epoxidizing) (MAR07048), EC 1.14.14.1
   bromobenzene + H+ + NADPH + O2 ⇌ bromobenzene-2,3-oxide + H2O + NADP+  (cytosol)
   Genes: V3C99_008127

62. MAR07049
   2-bromophenol ⇌ bromobenzene-2,3-oxide  (cytosol)

63. MAR07053, EC 1.14.14.1
   7,12-dimethylbenz[a]anthracene + H+ + NADPH + O2 → 7-hydroxymethyl-12-methylbenz[a]anthracene + H2O + NADP+  (cytosol)
   Genes: V3C99_008127

64. MAR07054, EC 1.14.14.1
   7,12-dimethylbenz[a]anthracene + H+ + NADPH + O2 → 7,12-dimethylbenz[a]anthracene 5,6-oxide + H2O + NADP+  (cytosol)
   Genes: V3C99_008127

65. MAR07056, EC 1.14.14.1
   H+ + NADPH + O2 + trans-3,4-dihydro-3,4-dihydroxy-7,12-dimethylbenz[a]anthracene → (1aalpha,2beta,3alpha,11calpha)-1a,2,3,11c-tetrahydro-6,11-dimethylbenzo[6,7]phenanthro[3,4-b]oxirene-2,3-diol + H2O + NADP+  (cytosol)
   Genes: V3C99_008127

66. MAR07060, EC 1.14.14.1
   4-(n-nitrosomethylamino)-1-(3-pyridyl)-1-butanone + H+ + NADPH + O2 → 4-[(hydroxymethyl)nitrosoamino]-1-(3-pyridinyl)-1-butanone + H2O + NADP+  (cytosol)
   Genes: V3C99_008127

67. MAR07068
   4-[(hydroxymethyl)nitrosoamino]-1-(3-pyridinyl)-1-butanone → 4-(nitrosoamino)-1-(3-pyridinyl)-1-butanone + formaldehyde  (cytosol)

68. MAR07069
   4-(nitrosoamino)-1-(3-pyridinyl)-1-butanone → 4-hydroxy-1-(3-pyridinyl)-1-butanone + nitrogen  (cytosol)

69. MAR07070
   4-hydroxy-1-(3-pyridinyl)-1-butanone + NADPH + O2 → 3-succinoylpyridine + H+ + H2O + NADP+  (cytosol)

70. MAR07061, EC 1.14.14.1
   4-(n-nitrosomethylamino)-1-(3-pyridyl)-1-butanone + H+ + NADPH + O2 → 4-hydroxy-4-(methylnitrosoamino)-1-(3-pyridinyl)-1-butanone + H2O + NADP+  (cytosol)
   Genes: V3C99_012815 or V3C99_013232 or V3C99_013894 or V3C99_015041 or V3C99_015153

71. MAR07071
   4-hydroxy-4-(methylnitrosoamino)-1-(3-pyridinyl)-1-butanone → 4-oxo-1-(3-pyridyl)-1-butanone + N-nitrosomethanamine  (cytosol)

72. MAR07072
   4-oxo-1-(3-pyridyl)-1-butanone + H+ + NADPH + O2 → 3-succinoylpyridine + H2O + NADP+  (cytosol)

73. MAR07062
   4-(n-nitrosomethylamino)-1-(3-pyridyl)-1-butanone + H+ + NADPH + O2 → 4-(methylnitrosamino)-1-(1-oxido-3-pyridinyl)-1-butanone + H2O + NADP+  (cytosol)

74. MAR07065, EC 2.4.1.17
   4-(methylnitrosamino)-1-(3-pyridyl)-1-butanol + UDP-glucuronate → 4-(methylnitrosamino)-1-(3-pyridyl)-1-butanol glucuronide + UDP  (cytosol)
   Genes: V3C99_007068 or V3C99_007069 or V3C99_007540 or V3C99_012650 or V3C99_012940 or V3C99_012941

75. MAR07066, EC 2.4.1.17
   4-(methylnitrosamino)-1-(3-pyridyl)-1-butanol + UDP-glucuronate → NNAL-N-glucuronide + UDP  (cytosol)
   Genes: V3C99_007068 or V3C99_007069 or V3C99_007540 or V3C99_012650 or V3C99_012940 or V3C99_012941

76. MAR07067
   4-(methylnitrosamino)-1-(3-pyridyl)-1-butanol + H+ + NADPH + O2 → 4-(methylnitrosamino)-1-(3-pyridyl-N-oxide)-1-butanol + H2O + NADP+  (cytosol)

77. MAR07073
   1-(methylnitrosoamino)-4-(3-pyridinyl)-1,4-butanediol → 5-(3-pyridyl)-2-hydroxytetrahydrofuran + N-nitrosomethanamine  (cytosol)

78. MAR07074
   5-(3-pyridyl)-2-hydroxytetrahydrofuran + NADPH + O2 → gamma-hydroxy-3-pyridinebutanoate + H2O + NADP+  (cytosol)

79. MAR07077
   alpha-[3-[(hydroxymethyl)nitrosoamino]propyl]-3-pyridinemethanol → alpha-[3-(nitrosoamino)propyl]-3-pyridinemethanol + formaldehyde  (cytosol)

80. MAR07075
   alpha-[3-(nitrosoamino)propyl]-3-pyridinemethanol → 1-(3-pyridinyl)-1,4-butanediol + nitrogen  (cytosol)

81. MAR07076
   1-(3-pyridinyl)-1,4-butanediol + NADPH + O2 → gamma-hydroxy-3-pyridinebutanoate + 2 H+ + H2O + NADP+  (cytosol)

82. 1-nitronaphthalene, NADPH:oxygen oxidoreductase (RH-hydroxylating or -epoxidizing) (MAR07078), EC 1.14.14.1
   1-nitronaphthalene + 2 H+ + NADPH + O2 → 1-nitronaphthalene-5,6-oxide + H2O + NADP+  (cytosol)
   Genes: V3C99_008127

83. 1-nitronaphthalene, NADPH:oxygen oxidoreductase (RH-hydroxylating or -epoxidizing) (MAR07082), EC 1.14.14.1
   1-nitronaphthalene + 2 H+ + NADPH + O2 → 1-nitronaphthalene-7,8-oxide + H2O + NADP+  (cytosol)
   Genes: V3C99_008127

84. MAR07085
   1-nitronaphthalene + 3 H+ → 1-nitrosonaphthalene + H2O  (cytosol)

85. MAR07086
   1-nitrosonaphthalene + 2 H+ → N-hydroxy-1-aminonaphthalene  (cytosol)

86. MAR07087
   2 H+ + N-hydroxy-1-aminonaphthalene → 1-naphthylamine + H2O  (cytosol)

87. 1,1-dichloroethylene, NADPH:oxygen oxidoreductase (RH-hydroxylating or -epoxidizing) (MAR07088), EC 1.14.14.1
   1,1-dichloroethylene + H+ + NADPH + O2 → 2,2-dichloroacetaldehyde + H2O + NADP+  (cytosol)
   Genes: V3C99_008127

88. MAR07090
   2,2-dichloroacetaldehyde + H2O → 2,2-dichloro-1,1-ethanediol  (cytosol)

89. 1,1-dichloroethylene, NADPH:oxygen oxidoreductase (RH-hydroxylating or -epoxidizing) (MAR07091), EC 1.14.14.1
   1,1-dichloroethylene + H+ + NADPH + O2 → 1,1-dichloroethylene epoxide + H2O + NADP+  (cytosol)
   Genes: V3C99_008127

90. 1,1-dichloroethylene, NADPH:oxygen oxidoreductase (RH-hydroxylating or -epoxidizing) (MAR07096), EC 1.14.14.1
   1,1-dichloroethylene + H+ + NADPH + O2 → chloroacetyl chloride + H2O + NADP+  (cytosol)
   Genes: V3C99_008127

91. MAR07098
   chloroacetyl chloride + H2O → chloride + chloroacetic acid + 2 H+  (cytosol)

92. MAR08055, EC 1.14.13.32
   H+ + NADPH + nifedipine + O2 → H2O + hydroxy-nifedipine + NADP+  (cytosol)
   Genes: V3C99_008127

93. MAR06536, EC 1.11.1.7
   H+ + hypochlorite + nitrite ⇌ H2O + nitryl-chloride  (cytosol)
   Genes: V3C99_007942 or V3C99_015853
   Evidence: PMID 9450756

94. 4-nitrophenyl phosphate phosphohydrolase (MAR09569), EC 3.1.3.1, 3.1.3.2, 3.1.3.41
   4-nitrophenyl-phosphate + H2O → Pi + PNP  (extracellular)
   Genes: V3C99_006985 or V3C99_008215 or V3C99_013194
   Evidence: PMID 11797369, 1730777, 388794

95. Unspecific Monooxygenase (MAR04017), EC 1.14.14.1
   benzo[a]pyrene + H+ + NADPH + O2 → H2O + NADP+ + Benzo[A]Pyrene-2,3-Oxide  (cytosol)

96. Unspecific Monooxygenase (MAR04019), EC 1.14.14.1
   H+ + NADPH + O2 + benzo[a]pyrene → H2O + NADP+ + Benzo[A]Pyrene-2,3-Oxide  (endoplasmic reticulum)
   Genes: V3C99_008127 or V3C99_012815 or V3C99_013232 or V3C99_013894 or V3C99_015041 or V3C99_015153

97. Unspecific Monooxygenase (MAR04039), EC 1.14.14.1
   7,12-dimethylbenz[a]anthracene + H+ + NADPH + O2 → H2O + NADP+ + 7,12-Dimethylbenz[A]Anthracene-3,4-Oxide  (cytosol)

98. Unspecific Monooxygenase (MAR04041), EC 1.14.14.1
   H+ + NADPH + O2 + 7,12-dimethylbenz[a]anthracene → H2O + NADP+ + 7,12-Dimethylbenz[A]Anthracene-3,4-Oxide  (endoplasmic reticulum)
   Genes: V3C99_008127 or V3C99_012815 or V3C99_013232 or V3C99_013894 or V3C99_015041 or V3C99_015153

99. Unspecific Monooxygenase (MAR04049), EC 1.14.14.1
   H+ + NADPH + O2 + 7,12-Dimethylbenz[A]Anthracene-3,4-Diol → H2O + NADP+ + 7,12-Dimethylbenz[A]Anthracene-3,4-Diol-1,2-Epoxide  (cytosol)

100. Unspecific Monooxygenase (MAR04051), EC 1.14.14.1
   H+ + NADPH + O2 + 7,12-Dimethylbenz[A]Anthracene-3,4-Diol → H2O + NADP+ + 7,12-Dimethylbenz[A]Anthracene-3,4-Diol-1,2-Epoxide  (endoplasmic reticulum)
   Genes: V3C99_008127 or V3C99_012815 or V3C99_013232 or V3C99_013894 or V3C99_015041 or V3C99_015153

101. Unspecific Monooxygenase (MAR04053), EC 1.14.14.1
   H+ + NADPH + O2 + Dibenzo[A,L]Pyrene → H2O + NADP+ + Dibenzo[A,L]Pyrene-11,12-Epoxide  (cytosol)

102. Unspecific Monooxygenase (MAR04055), EC 1.14.14.1
   H+ + NADPH + O2 + Dibenzo[A,L]Pyrene → H2O + NADP+ + Dibenzo[A,L]Pyrene-11,12-Epoxide  (endoplasmic reticulum)
   Genes: V3C99_008127 or V3C99_012815 or V3C99_013232 or V3C99_013894 or V3C99_015041 or V3C99_015153

103. Unspecific Monooxygenase (MAR04088), EC 1.14.14.1
   NADPH + O2 + Dibenzo[A,L]Pyrene-11,12-Diol → H+ + H2O + NADP+ + Dibenzo[A,L]Pyrene-11,12-Diol-13,14-Epoxide  (cytosol)

104. Unspecific Monooxygenase (MAR04090), EC 1.14.14.1
   NADPH + O2 + Dibenzo[A,L]Pyrene-11,12-Diol → H+ + H2O + NADP+ + Dibenzo[A,L]Pyrene-11,12-Diol-13,14-Epoxide  (endoplasmic reticulum)
   Genes: V3C99_008127 or V3C99_012815 or V3C99_013232 or V3C99_013894 or V3C99_015041 or V3C99_015153

Boundary reactions, extracellular, both ways: lovastatin-hydroxyacid form; pitavastatin-M13.